PerR - Streptococcaceae
Streptococcaceae, RegPrecise 3

Biological process: Iron homeostasis; Manganese homeostasis; Oxidative stress response
Effector: Iron ion, (Fe2+); Manganese ion, (Mn2+); Hydrogen peroxide
Regulator family: FUR
Regulator type: Transcription factor
Regulation mode: repressor
Genomes: Streptococcus pyogenes M1 GAS (12 genes); Streptococcus agalactiae 2603V/R (12 genes); Streptococcus mutans UA159 (8 genes); Streptococcus uberis 0140J (12 genes); Lactococcus lactis subsp. cremoris SK11 (1 genes); Lactococcus lactis subsp. lactis Il1403 (1 genes); Streptococcus thermophilus CNRZ1066 (12 genes); Streptococcus sanguinis SK36 (9 genes); Streptococcus suis 05ZYH33 (7 genes); Streptococcus gordonii str. Challis substr. CH1 (4 genes); Streptococcus dysgalactiae subsp. equisimilis GGS_124 (14 genes); Streptococcus equi subsp. zooepidemicus MGCS10565 (10 genes); Streptococcus gallolyticus UCN34 (10 genes)
Most common sites: TTAGAATTATTATAA, TTAGAATTATTCTAA, TTATAATGATTATTA, TAATAATCATTATAA, TTAGAATGATTATAA, TTGTAATCATTCTAA

Regulated gene orthologs, most conserved first:
- mgrA (Non-specific DNA-binding protein / Iron-binding ferritin-like antioxidant protein / Ferroxidase (EC 1.16.3.1)): 9 of 13 genomes (SPy1531, SMU.540, str0723, SSA_0644, SSU05_1689, SGO_0665, SDEG_1517, Sez_0585, GALLO_0592)
- mntA (Manganese ABC transporter, substrate binding protein): 8 of 13 genomes (SPy0453, SAG1533, SMU.184, SUB0473, SSA_0260, SDEG_0488, Sez_1469, GALLO_2047)
- mntC (Manganese ABC transporter, ATP-binding protein): 8 of 13 genomes (SPy0454, SAG1532, SMU.182, SUB0474, SSA_0262, SDEG_0489, Sez_1468, GALLO_2046)
- mntB (Manganese ABC transporter, permease protein): 8 of 13 genomes (SPy0456, SAG1531, SMU.183, SUB0475, SSA_0261, SDEG_0490, Sez_1467, GALLO_2045)
- fhuA (Ferrichrome ABC transporter, ATP-binding protein): 7 of 13 genomes (SPy0386, SAG1392, SUB0424, SSA_1741, SDEG_0434, Sez_1618, GALLO_1771)
- fhuD (Ferrichrome ABC transporter, substrate-binding protein): 7 of 13 genomes (SPy0385, SAG1393, SUB0423, SSA_1742, SDEG_0433, Sez_1619, GALLO_1772)
- perR (Peroxide stress response transcriptional regulator PerR, Fur family): 7 of 13 genomes (SMU.593, LACR_1568, L105533, str0724, SSA_0686, SSU05_0310, SGO_0703)
- fhuB (Ferrichrome ABC transporter, permease protein 1): 6 of 13 genomes (SPy0384, SAG1394, SUB0422, SDEG_0432, Sez_1620, GALLO_1773)
- fhuG (Ferrichrome ABC transporter, permease protein 2): 6 of 13 genomes (SPy0383, SAG1395, SUB0421, SDEG_0431, Sez_1621, GALLO_1774)
- pcl (Predicted membrane protein): 5 of 13 genomes (SAG0798, SMU.635, str0552, SSA_0299, SGO_1772)
- mntR (Manganese homeostasis transcriptional regulator MntR, DtxR family): 4 of 13 genomes (SPy0450, SUBp03, SDEG_0487, Sez_1470)
- ahpC (Alkyl hydroperoxide reductase protein C (EC 1.6.4.-)): 4 of 13 genomes (SPy2079, SUB1752, SDEG_2053, Sez_0137)
- pmtA (Predicted cation transporting ATPase): 4 of 13 genomes (SPy1434, SUB1266, SSU05_0309, SDEG_1473)
- ahpF (Alkyl hydroperoxide reductase protein F (EC 1.6.4.-)): 3 of 13 genomes (SPy2080, SUB1753, SDEG_2054)
- feoA (Ferrous iron transport protein A): 3 of 13 genomes (SMU.569, SDEG_1493, GALLO_0619)
- feoB (Ferrous iron transport protein B): 3 of 13 genomes (SMU.570, SDEG_1492, GALLO_0620)
- trxB (Thioredoxin reductase (EC 1.8.1.9)): 3 of 13 genomes (SUB1412, SSA_1865, SGO_0581)
- fatD (Ferrichrome ABC transporter, permease protein 2): 2 of 13 genomes (SAG1010, str1028)
- fatC (Ferrichrome ABC transporter, permease protein 1): 2 of 13 genomes (SAG1009, str1027)
- fatA (Ferrichrome ABC transporter, ATP-binding protein): 2 of 13 genomes (SAG1008, str1026)
- fatB (Ferrichrome ABC transporter, substrate-binding protein): 2 of 13 genomes (SAG1007, str1025)
- sufC (Iron-sulfur cluster assembly ATPase protein SufC): 1 of 13 genomes (str0164)
- sufD (Iron-sulfur cluster assembly protein SufD): 1 of 13 genomes (str0165)
- sufS (Cysteine desulfurase (EC 2.8.1.7), SufS subfamily): 1 of 13 genomes (str0166)
- sufE (Predicted iron-sulfur cluster assembly scaffold protein): 1 of 13 genomes (str0167)
- sufB (Iron-sulfur cluster assembly protein SufB): 1 of 13 genomes (str0168)
- metQ (Methionine ABC transporter, substrate-binding protein): 1 of 13 genomes (SSU05_1771)
- hmrB (N-acyl-L-amino acid amidohydrolase (EC 3.5.1.14)): 1 of 13 genomes (SSU05_1770)
- metN (Methionine ABC transporter, ATP-binding protein): 1 of 13 genomes (SSU05_1769)
- metP (Methionine ABC transporter, permease protein): 1 of 13 genomes (SSU05_1768)
